Peptidoglycan recycling in Vibrio campbellii (strain ATCC BAA-1116)

Class: Cell wall biogenesis

Member: N-acetylmuramic acid 6-phosphate etherase, gene murQ (VIBHAR_00989), UniProt A7MTC9, EC 4.2.1.126
  N-acetyl-D-muramate 6-phosphate + H2O = N-acetyl-D-glucosamine 6-phosphate + (R)-lactate [RHEA:26410]
  Evidence for the pathway: by sequence model
